Pathway figure: The possible cell signaling pathways induced by acute exposure to 4 h of CTSS in human corneal epithelial cells contributing to increased release of pro-inflammatory cytokines and MMP-9 that may contribute to ocular surface inflammation
Paper: Cathepsin S Alters the Expression of Pro-Inflammatory Cytokines and MMP-9, Partially through Protease—Activated Receptor-2, in Human Corneal Epithelial Cells. Wannita Klinngam, et al. Int J Mol Sci. 2018 Nov;19(11):3530. PMC6274678, F11

Caption: The possible cell signaling pathways induced by acute exposure to 4 h of CTSS in human corneal epithelial cells contributing to increased release of pro-inflammatory cytokines and MMP-9 that may contribute to ocular surface inflammation. (A) The effects of acute CTSS on increased pro-inflammatory cytokines and MMP-9 mediated by PAR-2; (B) Acute CTSS induces IL-8 through a PAR-2- independent pathway. A one-way black solid arrow () represents a proposed inducible pathway, an one-way black dashed arrow () represents a possible one-way inducible pathway, a two-way red dashed arrow () represents a possible two-way inducible pathway and a solid line with blunt end () represents a negative feedback pathway.
